Regulon: BgrT1 regulon
Species: Bifidobacterium longum subsp. infantis ATCC 15697
Database: RegPrecise 3
Biological process: Beta-glucosides utilization
Regulator family: TetR
Regulog: BgrT1 - Bifidobacteriaceae
Regulator type: Transcription factor
Size: 2 genes in 2 operons
Method: comparative genomics reconstruction; positions are relative to the first gene's start codon

Regulated operons:
Operon bgrT1
  Site: ACCAACCGGCTGGTAGGT at -92 (score 6.1)
  bgrT1 (Blon_0624): Predicted beta-glucoside specific transcriptional regulator, TetR family
Operon bglX1
  Site: ACCTACCAGCCGGTTGGT at -142 (score 6.1)
  bglX1 (Blon_0625): Beta-glucosidase (EC 3.2.1.21)
